Caption: A schematic diagram of the ventricular tachycardia (VT) circuit (A, left side) and intracardiac electrograms during entrainment mapping from (B) the right ventricle (RV) apex, (C) left ventricle (LV) isthmus, (D) LV septum, and (E) LV apex. A: The VT circuit was confined to the scar and the pathway to the exit sites in the RV are traced by the black lines. B: Nearly concealed entrainment is seen with a short stimulus-QRS interval of 15 ms but a long postpacing interval (PPI) – tachycardia cycle length (TCL) of 240 ms. C: Concealed entrainment is seen with a long stimulus-QRS interval of 420 ms. The estimated PPI (calculated by the stimulus-QRS interval = electrograms-QRS interval law) is identical to the TCL. D: Manifest entrainment is seen with a long PPI-TCL of 280 ms. E: Manifest entrainment is seen with a long PPI-TCL of 280 ms. F: The radiofrequency energy application at site C immediately terminated the VT. ABL = ablation catheter; EGM = electrogram.
Paper: Intrascar ventricular tachycardia: New concept of scar-reentrant ventricular tachycardia. Yuji Wakamatsu, et al. HeartRhythm Case Rep. 2020 Dec;6(12):933-936. PMC7749202, F2
Pathway figure: Schematic diagram of the ventricular tachycardia (VT) circuit (A, left side) and intracardiac electrograms during entrainment mapping from (B) the right ventricle (RV) apex, (C) left ventricle (LV) isthmus, (D) LV septum, and (E) LV apex
